Pathway figure: PC components-targets-pathways-AR network diagram
Paper: Exploring the mechanism of Poria cocos in treating allergic rhinitis based on network pharmacology and molecular docking. Zhijuan Zhang, et al. Medicine (Baltimore). 2025 Oct 31;104(44). PMC12582705, F8
Text mining of the figure suggests these Homo sapiens genes: EGFR, MMP9, ACE, AR, AKT1, PRKCA, BCL2, PPARA

Caption: PC components-targets-pathways-AR network diagram. Green rectangles represent pathways, purple ellipses denote core targets, and blue hexagons signify the components of PC. AR = allergic rhinitis, PC = Poria cocos
